Organism: Homo sapiens

Ligands in cell-cell communication lists:
- IL26 (Interleukin-26): listed by CellChatDB v2, CellPhoneDB v5, ICELLNET v2; IL10 signalling; secreted signaling; KEGG: hsa04060; Signaling by Interleukin; ligand-receptor; Cytokine: type 2; PMID 25421700, 14764663

Receptor: IL20RA+IL10RB